Increased, Triiodothyronine (T3) in tissues leads to Altered, Thyroid hormone-dependent gene expression
Key event relationship 2243, AOP-Wiki
Upstream event: Increased, Triiodothyronine (T3) in tissues
Downstream event: Altered, Thyroid hormone-dependent gene expression

Taxa (evidence): African clawed frog

Part of:
- Type III iodotyrosine deiodinase (DIO3) inhibition leading to altered amphibian metamorphosis (AOP 191)